HOXD3: pathway-derived functional interactions
Reactome functional interaction network. Organism: Homo sapiens.

HOXD3 acts on [expression control] ITGA5, ITGB1, ITGB3.
HOXD3 is acted on by [expression control] CTBP2, TCF12.